Reaction: Anisoin <-> 2 4-Methoxybenzaldehyde (SABIO-RK)

Pseudomonas fluorescens: benzoin aldolase (EC 4.1.2.38), bznB (P51853). Source: Benzaldehyde lyase, a novel thiamine PPi-requiring enzyme, from Pseudomonas fluorescens biovar I (PMID 2496105).
  Anisoin => 4-Methoxybenzaldehyde; cofactor Thiamine diphosphate, Mg2+; pH 8, 37 °C; Km(Anisoin) 3.25e-05 M, concentration(Thiamine diphosphate) 1e-05 M, concentration(Anisoin) 0 to 0.00015 M, concentration(Mg2+) 0.0001 M, concentration(unknown compound) 1.667e-05 to 8.334e-05 katal l^-1